Pathway figure: Electrophysiology observations to distinguish 2-for-1 tachycardia from other mimics
Paper: Supraventricular tachycardia owing to 2-for-1 atrioventricular nodal conduction in a patient with repaired tetralogy of Fallot. Naveenkumar Nallathambi, et al. HeartRhythm Case Rep. 2026 May;12(5). PMC13198287, F5

Caption: Electrophysiology observations to distinguish 2-for-1 tachycardia from other mimics. A, Schematic shows the mechanism of 2-for-1 tachycardia in which a single atrial impulse conducts simultaneously via both fast and slow AV nodal pathways, producing 2 ventricular activations. B, His extrasystole occurring in a bigeminal pattern should be considered in the differential diagnosis. This schematic diagram shows that His extrasystole will manifest with a shorter HV interval and a change in His activation compared with the conducted QRS complex. In contrast, the HV interval and His activation will remain constant for each QRS complex in the presence of 2-for-1 conduction (not shown). C, Programmed PACs delivered during tachycardia can help distinguish 2-for-1 tachycardia from junctional ectopy. This schematic shows that PAC delivered during 2-for-1 tachycardia may block in the fast and/or slow pathway, terminating the tachycardia. In contrast, junctional automaticity will not be reset by PACs (not shown). AV = atrioventricular; PAC = premature atrial contraction; SA = sinoatrial
